ANXA3
Type: protein
Organism: Homo sapiens
Identifier: P12429
Protein name: Annexin A3

Targets:
1. ANXA3 up-regulates the activity of AKT (protein family) (indirect). PMID 27995049
2. ANXA3 up-regulates the activity of ERK1/2 (protein family) (indirect). PMID 27995049
3. ANXA3 up-regulates the activity of JNK (protein family) (indirect). PMID 26095609
4. ANXA3 up-regulates the activity of MEK1/2 (protein family) (indirect). PMID 27995049
5. ANXA3 up-regulates the activity of NFKBIA (indirect). PMID 27995049
6. ANXA3 down-regulates Apoptosis (phenotype) (indirect). PMID 30998268
7. ANXA3 represses the expression of CASP3 by transcriptional regulation (indirect). PMID 30998268